SF3B4: pathway-derived functional interactions
Reactome functional interaction network. Organism: Homo sapiens.

SF3B4 acts on [catalysis, same complex, shared input] ACIN1, AQR, BCAS2, BUD13, BUD31, CCDC12, CDC5L, CRNKL1, CTNNBL1, CWC15, CWC22, CWC25, CWC27, DHX16, DHX38, EIF4A3, GPKOW, HSPA8, ISY1, MFAP1, PLRG1, PNN, PPIE, PPIL1, PPIL2, PPIL3, PRCC, PRPF19, PRPF38A, RBM22, RBMX2, RNF113A, RNPS1, SAP18, SNIP1, SNW1, UBL5, WBP4, XAB2, ZMAT2, ZNF830.
SF3B4 acts on [catalysis, shared input] CASC3, DHX35, GPATCH1, MAGOH, MAGOHB, NSRP1, PPIG, PPIL4, PPWD1, RBM8A, SYF2, UPF3B, WDR70, YJU2.
SF3B4 acts on and is acted on by [catalysis, same complex, shared input] PQBP1, WBP11.
SF3B4 is acted on by [catalysis, same complex, shared input] DDX5, DHX9, FUS, GTF2F1, GTF2F2, HNRNPA1, HNRNPA2B1, HNRNPA3, HNRNPC, HNRNPD, HNRNPF, HNRNPH1, HNRNPH2, HNRNPK, HNRNPL, HNRNPM, HNRNPR, HNRNPU, HTATSF1, NCBP1, NCBP2, PCBP1, PCBP2, POLR2A, POLR2B, POLR2C, POLR2D, POLR2E, POLR2F, POLR2G, POLR2H, POLR2I, POLR2J, POLR2K, POLR2L, PRPF40A, PTBP1, RBM10, RBM25, RBM39, RBMX, SNRNP70, SNRPA, SNRPB, SNRPC, SNRPD1, SNRPD2, SNRPD3, SNRPE, SNRPF, SNRPG, SRRM2, SRRT, SRSF1, SRSF10, SRSF11, SRSF12, SRSF2, SRSF3, SRSF4, SRSF5, SRSF6, SRSF7, SRSF8, SRSF9, SUGP1, TRA2B, U2AF1, U2AF1L4, U2AF2, YBX1.
SF3B4 is acted on by [catalysis, shared input] LUC7L3, RBM7, SF1.
SF3B4 is functionally linked, without direction, to [same complex, shared input] ALYREF, CCAR1, CDC40, DDX23, DDX39B, DNAJC8, EFTUD2, IK, LSM2, LSM3, LSM4, LSM5, LSM6, LSM7, LSM8, MTREX, PDCD7, PPIH, PPP1R8, PRP4K, PRPF3, PRPF31, PRPF4, PRPF6, PRPF8, RBM42, RBM5, SART1, SMU1, SNRNP200, SNRNP25, SNRNP27, SNRNP35, SNRNP40, SNRNP48, SNU13, SRRM1, TCERG1, TXNL4A, USP39, ZRSR2.
SF3B4 is functionally linked, without direction, to [same complex] CD2BP2, CHERP, CLP1, CPSF1, CPSF2, CPSF3, CPSF4, CPSF6, CPSF7, CSTF1, CSTF2, CSTF2T, CSTF3, DDX42, DDX46, DHX15, ELAVL1, ELAVL2, FIP1L1, HNRNPA0, HNRNPUL1, NUDT21, PABPN1, PAPOLA, PCF11, PHF5A, PUF60, RBM17, RNPC3, SF3A1, SF3A2, SF3A3, SF3B1, SF3B2, SF3B3, SF3B5, SF3B6, SMNDC1, SNRPA1, SNRPB2, SNRPN, SYMPK, U2SURP, WDR33, ZCRB1, ZMAT5.